tamatinib
Type: synthetic organic

Targets:
1. ret proto-oncogene [RET] (inhibitor, inhibition; pIC50 8.3; human; PMID 19107952)
2. spleen associated tyrosine kinase [SYK] (inhibitor, inhibition; pKd 7.7; human; PMID 22037378)
3. spleen associated tyrosine kinase [SYK] (inhibitor, inhibition, selective; pIC50 7.8; human; PMID 23151054)
4. spleen associated tyrosine kinase [SYK] (inhibitor, inhibition, selective; pIC50 7.4-7.5; human; PMID 16946104, 19254842)